Organism: Homo sapiens

Regulation collected from pathway and interaction resources:
NFATC3 (Nuclear factor of activated T-cells, cytoplasmic 3) induces transcription of [this gene product] [TransmiR; PMID 21102440]

Target: hsa-miR-199b-3p
Identifier: MIMAT0004563